STY1 regulon
Arabidopsis thaliana, ATRM (Arabidopsis Transcriptional Regulatory Map)

Regulator gene: AT3G51060, Lateral root primordium (LRP) protein-like protein

Activated targets (7):
- GH3.4 (AT1G59500), Auxin-responsive GH3 family protein: PMID 19435933
- GH3.3 (AT2G23170), Auxin-responsive GH3 family protein: PMID 16740145
- NGA4 (AT4G01500), AP2/B3-like transcriptional factor family protein: PMID 19435933
- WES1 (AT4G27260), Auxin-responsive GH3 family protein: PMID 19435933
- BRU6 (AT4G37390), Auxin-responsive GH3 family protein: PMID 19435933, 16740145
- YUC4 (AT5G11320), Flavin-binding monooxygenase family protein: PMID 19435937, 18811619, 19435933, 16740145
- DFL1 (AT5G54510), Auxin-responsive GH3 family protein: PMID 19435933
